Fatty acid biosynthesis in Burkholderia lata (strain ATCC 17760 / DSM 23089 / LMG 22485 / NCIMB 9086 / R18194 / 383)

Class: Lipid metabolism

Member: Acyl carrier protein, gene acpP (Bcep18194_A4236), UniProt Q39I83
  Location: Cytoplasm
  Function: Carrier of the growing fatty acid chain in fatty acid biosynthesis.
  Evidence for the pathway: by sequence model
Member: Beta-ketoacyl-[acyl-carrier-protein] synthase III, gene fabH (Bcep18194_A4233), UniProt Q39I86, EC 2.3.1.180
  malonyl-[ACP] + acetyl-CoA + H(+) = 3-oxobutanoyl-[ACP] + CO2 + CoA [RHEA:12080]
  Location: Cytoplasm
  Function: Catalyzes the condensation reaction of fatty acid synthesis by the addition to an acyl acceptor of two carbons from malonyl-ACP. Catalyzes the first condensation reaction which initiates fatty acid synthesis and may therefore play a role in governing the total rate of fatty acid production. Possesses both acetoacetyl-ACP synthase and acetyl transacylase activities. Its substrate specificity determines the biosynthesis of branched-chain and/or straight-chain of fatty acids.
  Evidence for the pathway: by sequence model
Member: Enoyl-[acyl-carrier-protein] reductase [NADH], gene fabV (Bcep18194_B0197), UniProt Q39B48, EC 1.3.1.9
  a 2,3-saturated acyl-[ACP] + NAD(+) = a (2E)-enoyl-[ACP] + NADH + H(+) [RHEA:10240]
  Function: Involved in the final reduction of the elongation cycle of fatty acid synthesis (FAS II). Catalyzes the reduction of a carbon-carbon double bond in an enoyl moiety that is covalently linked to an acyl carrier protein (ACP).
  Evidence for the pathway: by sequence model
